A model of the proposed mechanism of hederagenin in cisplatin-resistant HNC cells
Hederagenin Induces Apoptosis in Cisplatin-Resistant Head and Neck Cancer Cells by Inhibiting the Nrf2-ARE Antioxidant Pathway. Eun Hye Kim, et al. Oxid Med Cell Longev. 2017;2017:5498908. PMC5804377, F7

A model of the proposed mechanism of hederagenin in cisplatin-resistant HNC cells. Hederagenin selectively induces apoptosis in cancer cells by promoting ROS production and GSH depletion via inhibition of the Nrf2-ARE pathway.

Text mining of the figure suggests these Homo sapiens genes: BCL2, TP53, TP63, TP73, GTF2H1, SQSTM1, KHDRBS1, NUP62, DCTN4, KEAP1, BAX, GABPA, NFE2L2
